Reaction: UDP + Hyp(4-b1)Ara[(2-b1)Ara(2-a1)Gal](3-a1)Gal(2-b1)Ara = Hyp(4-b1)Ara[(2-b1)Ara(2-a1)Gal](3-a1)Gal + UDP-L-arabinose
Not balanced or not checked.

The same reaction in each source database:
- BiGG: UDP C9H11N2O12P2 + Hyp(4-b1)Ara[(2-b1)Ara(2-a1)Gal](3-a1)Gal(2-b1)Ara = Hyp(4-b1)Ara[(2-b1)Ara(2-a1)Gal](3-a1)Gal + UDP-L-arabinose

Names: UDP-arabinose:O-glycan 1,2-beta-L-arabinosyltransferase (4hproara(aragal)galara)

Source identifiers: BiGG B2ARAT5
MetaNetX MNXR142667
